Metabolome changes associated with blood cerium levels
Metabolic characteristics related to potentially toxic elements in the blood of young adults in China: a cross-sectional study. Lei Zhang, et al. Front Nutr. 2025 Nov 19;12(NA). PMC12672240, F4

Metabolome changes associated with blood cerium levels. (A) Niacin and Niacinamide metabolic pathways. (B) Vitamin B6 metabolic pathway. Q1: 25th percentile; Q2: 50th percentile; Q3: 75th percentile; Q4: 90th percentile; * represents p < 0.05, ** represents p < 0.01, *** represents p < 0.001, compared to the Q1 group
